MNXR123120: RXN0-1721.ce

Reaction: Fe(III)-[N-(2,3-dihydroxybenzoyl)-L-serine]3 [side 1] = Fe(III)-[N-(2,3-dihydroxybenzoyl)-L-serine]3 [side 2]
Mass and charge balanced. Transport between compartments.
Compounds:
- Fe(III)-[N-(2,3-dihydroxybenzoyl)-L-serine]3 (MNXM727046; chebi:143011), C30H22FeN3O16, charge -4, SMILES O=C1N[C@H](C(=O)[O-])COC(=O)[C@@H]2COC(=O)[C@H](CO)NC(=O)C3=C4O[Fe-3]56(OC7=CC=CC1=C7O5)(OC4=CC=C3)OC1=CC=CC(=C1O6)C(=O)N2

The same reaction in each source database:
- ModelSEED rxn28603 (RXN0-1721.ce): ferric 2,3-dihydroxybenzoylserine [outside] = ferric 2,3-dihydroxybenzoylserine [inside]
